Organism: Homo sapiens
Source: scConnect, family

Members (5):
- IL17RA, IL17RB, IL17RC, IL17RD, IL17RE

Category: IL-17 receptor family